glycosyltransferase 6 domain-containing protein 1
KEGG ortholog K20886
Symbol: GLT6D1
EC: 2.4.1.-

Functional classification:
KEGG Orthology (KO) > Brite Hierarchies > Protein families: metabolism > Glycosyltransferases
Enzymes > 2. Transferases > 2.4  Glycosyltransferases > 2.4.1  Hexosyltransferases > 2.4.1.-
Glycosyltransferases > Glycan extension > ABO blood group

Genes in model organisms:
Homo sapiens (human): GLT6D1
Mus musculus (house mouse): Glt6d1, Gltd3
Rattus norvegicus (rat): Glt6d1, Glt6d3

Cross-references:
CAZy: GT6

References:
Turcot-Dubois AL et al. Long-term evolution of the CAZY glycosyltransferase 6 (ABO) gene family from fishes to mammals--a birth-and-death evolution model. Glycobiology 17:516-28 (2007) doi:10.1093/glycob/cwm016
